Crosstalk between the Nrf2 and NFKB pathways
Potential therapeutic effects of the simultaneous targeting of the Nrf2 and NF-κB pathways in diabetic neuropathy. Veera Ganesh Yerra, et al. Redox Biol. 2013;1(1):394-397. PMC3757712, F3

Crosstalk between the Nrf2 and NF-κB pathways. Oxidative stress mediated Nrf2 activation can lead to the production of antioxidant enzymes and cytoprotective enzymes such as SOD, catalase, GSH, haem-oxygenase-1 (HO-1) and NADPH quinone oxidoreductase (NQO1) and increased synthesis of GSH, NADPH and multidrug transporters. Nrf2 bind to the antioxidant response element (ARE) on DNA and maintains redox balance in body . Normally Nrf2 is bound to cytosolic repressor Kelch-like ECH-associated protein 1 (Keap1) and labelled for polyubiquitination mediated proteasomal degradation. However, during oxidative insult, the sulfhydryl groups on Keap1 are oxidised, causing the alteration in confirmation of Keap1, and hence releases Nrf2, which then binds with ARE elements of the genome along with small Maf proteins . NF-κB is another redox regulated transcription factor, involved in inflammation, immune function, cellular growth and apoptosis . p65 is a Rel protein with transactivation efficiency whereas its partner p50 does not possess transcriptional activity. Oxidative stress can cause the activation of IκB kinase (IKK). Activation of IKK causes phosphorylation of inhibitor of NF-κB, IκB and hence targets the later for polyubiquitination mediated proteasomal degradation, results in release of NF-κB, which then migrates into the nucleus, binds with the κ region of genome. With the help of other coactivators and histone acetyl transferases (HAT), NF-κB causes the transcription of proinflammatory mediators such as interleukin-6 (IL-6), tumor necrosis factor-α (TNF-α), cyclooxygenase-2 (COX-2), interleukin-1 (IL-1), intracellular adhesion molecule (ICAM) and inducible nitric oxide synthase (iNOS) . Further these two pathways are proposed to inhibit each other at their transcription level via protein–protein interactions or through secondary messenger effects. Nrf2 pathway inhibits the activation of NF-κB pathway by increasing antioxidant defences and HO-1 expression, which efficiently neutralizes ROS and detoxify toxic chemicals and hence, reduces ROS mediated NF-κB activation . Nrf2 pathway also inhibits NF-κB mediated transcription by preventing the degradation of IκB-α. Similarly, NF-κB mediated transcription reduces the Nrf2 activation by reducing the ARE gene transcription, decreases free CREB binding protein (CBP) by competing with Nrf2 for CH1-KIX domain of CBP . NF-κB also enhances the recruitment of histone deacetylase3 (HDAC3) to the ARE region by binding to Mafk and hence interferes with the transcriptional facilitation of Nrf2 .

Candidate Homo sapiens genes, from OCR of the figure and alias matching: HDAC3, KEAP1, MAF
Candidate Mus musculus genes, from OCR of the figure and alias matching: 106821731, Hdac3, Keap1, Maf
